Candidate Homo sapiens genes, from OCR of the figure and alias matching: CENPF, DCTN2, CENPC, E2F3, E2F6, PSEN2, E2F2, CENPH, MAD2L1, SUGT1, KIF22, E2F7, SMC1A, SUMO3, CENPE, E2F5, E2F4, BUB1, BUB1B, BUB3, PAFAH1B1, E2F1, ZW10, E2F8, PSEN1

Caption: Functional inactivation of pRB has been shown to result in numerous changes, including transcriptional changes (local effects: regulation of specific transcriptional activators: E2F, etc; broad effects: regulation of heterochromatin formation, including telomeric and centromeric regions; and global effects: chromosome condensation and cohesion levels [purple box, top right]). Each of these defects in turn influence DNA replication, mitotic fidelity and the DNA damage response machinery through the transcriptional regulation of important players (yellow and green Boxes; DNA damage represented by yellow lightning bolt). In addition, transcription-independent interactions of pRB with components of many of these pathways have been identified, raising the possibility that pRB’s influence on these downstream processes may be independent of its role in transcription (yellow and green Boxes). Importantly, defects in each of these cellular processes have been shown to result in genomic instability. In addition, pRB loss has been implicated in tolerance of aneuploidy, thereby allowing the propagation of these newly aneuploid cells. The molecular mechanisms behind many of these effects remain unclear and the complex interplay between different effectors of pRB loss makes it difficult to tease apart functional relevance. The importance of individual effects of pRB inactivation under different cellular contexts may in part explain the varying degree of genomic instability seen in tumors possessing pRB pathway lesions.
Paper: pRB, a Tumor Suppressor with a Stabilizing Presence. Amity L Manning, et al. Trends Cell Biol. ;21(8):433-441. PMC3149724, Figure 1
Pathway figure: pRB, a Tumor Suppressor with a Stabilizing Presence
